A human signalling or metabolic network element (an asterisk marks a variant)

Definition
CRH -> CRHR -> GNAS -> ADCY -> cAMP -> (PRKAR1A*+PRKACA) -> CREB -> ACTH

Steps
1. CRH activates CRHR (CRHR1, CRHR2).
2. CRHR activates GNAS.
3. GNAS activates ADCY (ADCY1, ADCY2, ADCY3, ADCY4, ADCY5, ADCY6, ADCY7, ADCY8, ADCY9).
4. ADCY leads to cAMP (3', 5'-Cyclic AMP).
5. cAMP activates (PRKAR1A*+PRKACA).
6. (PRKAR1A*+PRKACA) activates CREB (CREB3, CREB1, ATF2, ATF6B, CREB3L4, ATF4, CREB3L2, CREB3L3, CREB3L1, CREB5).
7. CREB activates ACTH (POMC).

Variants
  5573v1 (PRKAR1A*)  PRKAR1A mutation

Metabolites
  3',5'-Cyclic AMP (C00575)

Genes
  CRH; corticotropin releasing hormone (GeneID 1392)
  CRHR1; corticotropin releasing hormone receptor 1 (GeneID 1394)
  CRHR2; corticotropin releasing hormone receptor 2 (GeneID 1395)
  GNAS; GNAS complex locus (GeneID 2778)
  ADCY1; adenylate cyclase 1 (GeneID 107)
  ADCY2; adenylate cyclase 2 (GeneID 108)
  ADCY3; adenylate cyclase 3 (GeneID 109)
  ADCY4; adenylate cyclase 4 (GeneID 196883)
  ADCY5; adenylate cyclase 5 (GeneID 111)
  ADCY6; adenylate cyclase 6 (GeneID 112)
  ADCY7; adenylate cyclase 7 (GeneID 113)
  ADCY8; adenylate cyclase 8 (GeneID 114)
  ADCY9; adenylate cyclase 9 (GeneID 115)
  PRKAR1A; protein kinase cAMP-dependent type I regulatory subunit alpha (GeneID 5573)
  PRKACA; protein kinase cAMP-activated catalytic subunit alpha (GeneID 5566)
  CREB3; cAMP responsive element binding protein 3 (GeneID 10488)
  CREB1; cAMP responsive element binding protein 1 (GeneID 1385)
  ATF2; activating transcription factor 2 (GeneID 1386)
  ATF6B; activating transcription factor 6 beta (GeneID 1388)
  CREB3L4; cAMP responsive element binding protein 3 like 4 (GeneID 148327)
  ATF4; activating transcription factor 4 (GeneID 468)
  CREB3L2; cAMP responsive element binding protein 3 like 2 (GeneID 64764)
  CREB3L3; cAMP responsive element binding protein 3 like 3 (GeneID 84699)
  CREB3L1; cAMP responsive element binding protein 3 like 1 (GeneID 90993)
  CREB5; cAMP responsive element binding protein 5 (GeneID 9586)
  POMC; proopiomelanocortin (GeneID 5443)

Name of this network: Mutation-inactivated PRKAR1A to CRHR-PKA-ACTH signaling pathway
KEGG network element N00327, Homo sapiens
Type: Variant

Network maps
  Cushing syndrome (nt06360)

Pathways
  Cushing syndrome (hsa04934)

Diseases
  Cushing syndrome (H01431)
  Pituitary adenomas (H01102)

References
  Stergiopoulos SG and Stratakis CA. Human tumors associated with Carney complex and germline PRKAR1A mutations: a protein kinase A disease! FEBS Lett 546:59-64 (2003) PMID:12829237
  Fukuoka H and Takahashi Y. The role of genetic and epigenetic changes in pituitary tumorigenesis. Neurol Med Chir (Tokyo) 54 Suppl 3:943-57 (2014) PMID:25877147
